Silicosis
Organism: Homo sapiens
Source: DisGeNet, disease

Members (7):
1. AHR, ARG1, CCL2, CPM, IL1B, NOS2, PDZRN4